RBFOX2: innate immunity interactions
Curated in InnateDB. Organism: Homo sapiens.

- BMI1 physically associates with RBFOX2 (physical association). coimmunoprecipitation, epithelial cell, prostate gland, PMID 24457600